EC 3.1.2.14, oleoyl-[acyl-carrier-protein] hydrolase (SABIO-RK enzyme)
Other names: oleoyl-[acyl-carrier protein] hydrolase; acyl-[acyl-carrier-protein] hydrolase; acyl-ACP-hydrolase; acyl-acyl carrier protein hydrolase; oleoyl-ACP thioesterase; oleoyl-acyl carrier protein thioesterase; oleoyl-[acyl-carrier-protein] hydrolase
Class: Hydrolases > Acting on ester bonds > Thiolester hydrolases

Reactions measured:
- H2O + Palmitoyl-CoA <-> Palmitate + Holo-[acyl-carrier protein]
- H2O + Hexadecanoyl-[acp] <-> Palmitate + Holo-[acyl-carrier protein]
- H2O + Oleoyl-[acyl-carrier protein] <-> Oleate + Holo-[acyl-carrier protein]